Organism: Mycoplasmopsis pulmonis (strain UAB CTIP) (Mycoplasma pulmonis)

Member: Elongation factor P, gene efp (MYPU_5130), UniProt Q98Q55
  Location: Cytoplasm
  Function: Involved in peptide bond synthesis. Stimulates efficient translation and peptide-bond synthesis on native or reconstituted 70S ribosomes in vitro. Probably functions indirectly by altering the affinity of the ribosome for aminoacyl-tRNA, thus increasing their reactivity as acceptors for peptidyl transferase.
  Evidence for the pathway: by sequence model

Pathway: polypeptide chain elongation (protein biosynthesis) in Mycoplasmopsis pulmonis (strain UAB CTIP) (Mycoplasma pulmonis).
